bacterial microcompartment shell vertex protein
KEGG ortholog K27269
Symbol: pduN
